IL1R1 (interleukin 1 receptor type 1)
Homo sapiens, PhosphoSitePlus regulatory sites

Protein type: EC 2.7.11.25; Membrane protein, integral; Receptor, cytokine
UniProt: P14778

Modified sites with a known effect (2):
- K409 ubiquitylation: DCDIFVFkVLPEVLE | domain TIR | function: protein degradation | PMID 30442668
- Y496 phosphorylation: ELEKIQDyEKMPESI | domain TIR | function: molecular association, regulation | protein binding: PIK3R1 (induced) | PMID 9821957
